Organism: Homo sapiens

Complexes listed under this subunit:
[this subunit] x2 [PDB; PDB:3wbg, PDB:6aq1, PDB:7fzq, PDB:3rsw, PDB:5hz9]

Subunit: FABP3